Text mining of the figure suggests these Homo sapiens genes: GRK2, ICAM1, NLRP3, ICOSLG, MMP2, PLA2G2A, CCR6, CDKN2A, IL6R, MMP9, IGF1, CCL2, PIK3CG, CX3CR1, CD40LG, NFKBIA, TLR4, TLR2, SPP1, IL10, PIK3CD, CD14, VEGFA, IL17A, IL18, AKT1, STAT3, IL1A, IL1B, TNF, TNFRSF11B, NOS3, HIF1A, MTOR, CD36, PTGS2, PIK3CA, IL6, TGFB1, NOS2, COL4A1, ACTB, LEP, HSD11B1, ADIPOQ, ACE, HSPD1, PPARG
Text mining of the figure suggests these Mus musculus genes: fc, Grk2, Icam1, Nlrp3, Mmp2, Pla2g2a, Ccr6, Cdkn2a, Mmp9, Igf1, Ccl2, Cxcl12, Pik3cg, Cx3cr1, Cd40lg, Nfkbia, Tlr4, Tlr2, Spp1, Il10, Pik3cd, Cd14, Vegfa, Il17a, Il18, Akt1, Stat3, Il1a, Il1b, Tnf, Tnfrsf11b, Nos3, Hif1a, Mtor, Cd36, Ptgs2, Pik3ca, Il6, Tgfb1, Nos2, Col4a1, Actb, Lep, Hsd11b1, Adipoq, Ace, Hspd1, Pparg

Caption: Pathway-pathway network of 108 shared genes between cardiovascular disease and rheumatoid arthritis. Green nodes represented pathways. Red nodes, pink nodes, and blue nodes represented genes linked to at least 3 modules, at least 2 modules, and 1 modules, respectively
Paper: Selection of Common Genes Associated with Rheumatoid Arthritis and Cardiovascular Disease via a Network- and Pathway-Based Approach. Yaobang Bai, et al. Anatol J Cardiol. 2025 Dec;29(12). PMC12723107, F4
Pathway figure: Pathway-pathway network of 108 shared genes between cardiovascular disease and rheumatoid arthritis
